EC 1.14.14.124: dihydromonacolin L hydroxylase

Reaction catalysed:
- dihydromonacolin L carboxylate + reduced [NADPH--hemoprotein reductase] + O2 = monacolin L carboxylate + oxidized [NADPH--hemoprotein reductase] + 2 H2O + H(+)
Comments:
- A cytochrome P450 (heme-thiolate) protein.
- The dehydration of 3alpha-hydroxy-3,5-dihydromonacolin L acid is believed to be spontaneous.
- The enzyme from fungi also catalyzes the reaction of EC 1.14.14.125.
- Formerly EC 1.14.13.197.
Class: Oxidoreductases (EC 1.-.-.-) > Acting on paired donors, with incorporation or reduction of molecular oxygen. The oxygen incorporated need not be derived from O2 (EC 1.14.-.-) > With reduced flavin or flavoprotein as one donor, and incorporation of one atom of oxygen (EC 1.14.14.-)
Rhea reactions: dihydromonacolin L carboxylate + reduced [NADPH--hemoprotein reductase] + O2 = monacolin L carboxylate + oxidized [NADPH--hemoprotein reductase] + 2 H2O + H(+) (RHEA:42368)
Cofactors recorded on its proteins: heme (3)
Pathways recorded on its proteins:
- Polyketide biosynthesis; lovastatin biosynthesis (3)

Swiss-Prot proteins (3 in 3 organisms):
- Aspergillus terreus: lovA (Q9Y7C8)
- Aspergillus terreus (strain NIH 2624 / FGSC A1156): lovA (Q0C8M4)
- Monascus pilosus (Red mold): mokC (Q3S2T8)
